Curated chemical-gene interactions, Comparative Toxicogenomics Database (part 10 of 11)
Organism: Mus musculus

- AKT1 protein affects the reaction [AKT activator SC79 inhibits the reaction [[the compound results in increased DNA modification] which results in increased abundance of 8-Hydroxy-2'-Deoxyguanosine]], in Spermatocytes, Cell Line, Transformed (PMID 30952838)
- AKT activator SC79 inhibits the reaction [[the compound results in increased DNA modification] which results in increased abundance of 8-Hydroxy-2'-Deoxyguanosine], in Spermatocytes, Cell Line, Transformed (PMID 30952838)
- AKT activator SC79 inhibits the reaction [[the compound results in increased DNA modification] which results in increased abundance of 8-Hydroxy-2'-Deoxyguanosine], in Testis (PMID 30952838)
- the compound results in increased DNA modification, in Spermatocytes, Cell Line, Transformed (PMID 30952838)
- the compound results in increased DNA modification, in Testis (PMID 30952838)
- [the compound results in increased DNA modification] which results in increased abundance of 8-Hydroxy-2'-Deoxyguanosine, in Spermatocytes, Cell Line, Transformed (PMID 30952838)
- [the compound results in increased DNA modification] which results in increased abundance of 8-Hydroxy-2'-Deoxyguanosine, in Testis (PMID 30952838)
- MK 2206 inhibits the reaction [AKT activator SC79 inhibits the reaction [[the compound results in increased DNA modification] which results in increased abundance of 8-Hydroxy-2'-Deoxyguanosine]], in Spermatocytes, Cell Line, Transformed (PMID 30952838)
- MK 2206 inhibits the reaction [AKT activator SC79 inhibits the reaction [[the compound results in increased DNA modification] which results in increased abundance of 8-Hydroxy-2'-Deoxyguanosine]], in Testis (PMID 30952838)
- the compound results in decreased DNA synthesis involved in DNA replication, in Connective Tissue, Cell Line (PMID 20650509)
- [Diethylhexyl Phthalate co-treated with diisononyl phthalate co-treated with diisobutyl phthalate co-treated with the compound co-treated with diethyl phthalate co-treated with butylbenzyl phthalate] results in decreased embryo development, in Epididymis, Spermatozoa (PMID 33711355)
- the compound results in decreased embryonic placenta development, in Placenta (PMID 40221850)
- [[the compound co-treated with Ovalbumin] results in increased leukocyte migration involved in inflammatory response] which results in increased eosinophil migration, in Skin (PMID 30551395)
- [Diethylhexyl Phthalate co-treated with the compound co-treated with diethyl phthalate co-treated with diisobutyl phthalate co-treated with butylbenzyl phthalate co-treated with diisononyl phthalate] affects epididymis development, in Epididymis (PMID 30802670)
- [diethyl phthalate co-treated with Diethylhexyl Phthalate co-treated with the compound co-treated with diisononyl phthalate co-treated with diisobutyl phthalate co-treated with butylbenzyl phthalate] results in decreased estradiol secretion, in Ovarian Follicle (PMID 28013214)
- [Diethylhexyl Phthalate co-treated with the compound co-treated with butylbenzyl phthalate co-treated with 4-nonylphenol co-treated with 4-tert-octylphenol] affects estrogen metabolic process, in Testis (PMID 28611354)
- [[Diethylhexyl Phthalate co-treated with the compound co-treated with butylbenzyl phthalate co-treated with 4-nonylphenol co-treated with 4-tert-octylphenol] affects estrogen metabolic process] which results in decreased abundance of Estradiol, in Testis (PMID 28611354)
- [Diethylhexyl Phthalate co-treated with diethyl phthalate co-treated with the compound co-treated with butylbenzyl phthalate co-treated with diisononyl phthalate co-treated with diisobutyl phthalate] affects estrogen metabolic process, in Serum (PMID 34597818)
- [[Diethylhexyl Phthalate co-treated with diethyl phthalate co-treated with the compound co-treated with butylbenzyl phthalate co-treated with diisononyl phthalate co-treated with diisobutyl phthalate] affects estrogen metabolic process] which results in decreased abundance of Estradiol, in Serum (PMID 34597818)
- [diethyl phthalate co-treated with Diethylhexyl Phthalate co-treated with the compound co-treated with diisononyl phthalate co-treated with diisobutyl phthalate co-treated with butylbenzyl phthalate] results in decreased estrone secretion, in Ovarian Follicle (PMID 28013214)
- [Diethylhexyl Phthalate co-treated with diisononyl phthalate co-treated with butylbenzyl phthalate co-treated with the compound co-treated with diisobutyl phthalate co-treated with diethyl phthalate] affects estrous cycle, in Genitalia, Female (PMID 36929940)
- the compound results in increased fat cell differentiation, in 3T3 Cells (PMID 24155963)
- [diisononyl phthalate co-treated with Diethylhexyl Phthalate co-treated with the compound] results in increased fat cell differentiation, in Gonads (PMID 29991372)
- [Diethylhexyl Phthalate co-treated with diisononyl phthalate co-treated with diisobutyl phthalate co-treated with the compound co-treated with diethyl phthalate co-treated with butylbenzyl phthalate] results in decreased fertilization, in Epididymis, Spermatozoa (PMID 33711355)
- [Diethylhexyl Phthalate co-treated with the compound co-treated with diethyl phthalate co-treated with diisobutyl phthalate co-treated with butylbenzyl phthalate co-treated with diisononyl phthalate] results in decreased germ cell development, in Germ Cells (PMID 30802670)
- [TRP53 protein affects the susceptibility to the compound] which affects germ cell development, in Germ Cells (PMID 21868749)
- [the compound co-treated with Nanotubes, Carbon] results in decreased glucose homeostasis, in Blood, Liver (PMID 38285958)
- the compound promotes the reaction [[Streptozocin co-treated with Dietary Fats] results in decreased glucose homeostasis], in Blood (PMID 29526571)
- the compound promotes the reaction [[[Streptozocin co-treated with Dietary Fats] results in decreased glucose homeostasis] which results in increased abundance of Blood Glucose], in Blood (PMID 29526571)
- [alpha-Tocopherol co-treated with Nimodipine] inhibits the reaction [the compound results in decreased glutathione biosynthetic process], in Hippocampus (PMID 30776390)
- alpha-Tocopherol inhibits the reaction [[the compound affects glutathione biosynthetic process] which results in decreased abundance of Glutathione], in Spleen (PMID 31712109)
- alpha-Tocopherol inhibits the reaction [the compound results in decreased glutathione biosynthetic process], in Hippocampus (PMID 30776390)
- Curcumin inhibits the reaction [[the compound affects glutathione biosynthetic process] which results in decreased abundance of Glutathione], in Spleen (PMID 31712109)
- the compound affects glutathione biosynthetic process, in Spleen (PMID 31712109)
- [the compound affects glutathione biosynthetic process] which results in decreased abundance of Glutathione, in Spleen (PMID 31712109)
- the compound results in decreased glutathione biosynthetic process, in Testis (PMID 28295950)
- the compound results in decreased glutathione biosynthetic process, in Hippocampus (PMID 30776390)
- Nimodipine inhibits the reaction [the compound results in decreased glutathione biosynthetic process], in Hippocampus (PMID 30776390)
- sulforaphane inhibits the reaction [the compound results in decreased glutathione biosynthetic process], in Testis (PMID 28295950)
- the compound results in increased hypomethylation of CpG island, in Spermatocytes, Cell Line, Transformed (PMID 30952838)
- [the compound results in increased hypomethylation of CpG island] which results in decreased methylation of PTEN promoter, in Spermatocytes, Cell Line, Transformed (PMID 30952838)
- 1,3-bis(4-hydroxyphenyl)-4-methyl-5-(4-(2-piperidinylethoxy)phenol)-1H-pyrazole promotes the reaction [the compound results in increased lactate dehydrogenase activity], in Neocortex, Neurons, Cells, Cultured (PMID 27581038)
- 2-chloro-5-nitrobenzanilide promotes the reaction [the compound results in increased lactate dehydrogenase activity], in Neocortex, Neurons, Cells, Cultured (PMID 27581038)
- 4-(2-phenyl-5,7-bis(trifluoromethyl)pyrazolo(1,5-a)pyrimidin-3-yl)phenol promotes the reaction [the compound results in increased lactate dehydrogenase activity], in Neocortex, Neurons, Cells, Cultured (PMID 27581038)
- AHR protein affects the reaction [the compound results in increased lactate dehydrogenase activity], in Neocortex, Neurons, Cells, Cultured (PMID 27581038)
- alpha-naphthoflavone promotes the reaction [the compound results in increased lactate dehydrogenase activity], in Neocortex, Neurons, Cells, Cultured (PMID 27581038)
- the compound results in increased lactate dehydrogenase activity, in Neocortex, Neurons, Cells, Cultured (PMID 27581038)
- ESR1 protein affects the reaction [the compound results in increased lactate dehydrogenase activity], in Neocortex, Neurons, Cells, Cultured (PMID 27581038)
- ESR2 protein affects the reaction [the compound results in increased lactate dehydrogenase activity], in Neocortex, Neurons, Cells, Cultured (PMID 27581038)
- PPARG protein affects the reaction [the compound results in increased lactate dehydrogenase activity], in Neocortex, Neurons, Cells, Cultured (PMID 27581038)
- the compound results in decreased learning or memory, in Brain (PMID 33336902)
- Nimodipine inhibits the reaction [the compound results in decreased learning or memory], in Brain (PMID 33336902)
- [the compound co-treated with Ovalbumin] results in increased leukocyte migration involved in inflammatory response, in Skin (PMID 30551395)
- the compound results in decreased Leydig cell proliferation, in Testis, Cells, Cultured (PMID 38769170)
- [Diethylhexyl Phthalate co-treated with the compound co-treated with butylbenzyl phthalate co-treated with 4-nonylphenol co-treated with 4-tert-octylphenol] affects Leydig cell proliferation, in Seminiferous Tubules (PMID 28611354)
- [alpha-Tocopherol co-treated with Nimodipine] inhibits the reaction [[the compound results in increased lipid catabolic process] which results in increased abundance of Malondialdehyde], in Hippocampus (PMID 30776390)
- alpha-Tocopherol inhibits the reaction [[the compound results in increased lipid catabolic process] which results in increased abundance of Malondialdehyde], in Hippocampus (PMID 30776390)
- the compound results in increased lipid catabolic process, in Testis (PMID 28295950)
- the compound results in increased lipid catabolic process, in Hippocampus (PMID 30776390)
- [the compound results in increased lipid catabolic process] which results in increased abundance of Malondialdehyde, in Hippocampus (PMID 30776390)
- Nimodipine inhibits the reaction [[the compound results in increased lipid catabolic process] which results in increased abundance of Malondialdehyde], in Hippocampus (PMID 30776390)
- sulforaphane inhibits the reaction [the compound results in increased lipid catabolic process], in Testis (PMID 28295950)
- the compound results in decreased lipid droplet formation, in Sertoli Cells, Cell Line (PMID 30350139)
- [bisphenol A co-treated with Diethylhexyl Phthalate co-treated with the compound co-treated with butylbenzyl phthalate co-treated with diethyl phthalate co-treated with di-n-octyl phthalate co-treated with diisodecyl phthalate co-treated with diisononyl phthalate] results in increased lipid import into cell, in Liver (PMID 35739755)
- the compound results in increased lipid oxidation, in Testis (PMID 36215882)
- [the compound results in increased lipid oxidation] which results in increased abundance of Lipid Peroxides, in Testis (PMID 36215882)
- the compound results in decreased lipid transport, in Chorionic Villi (PMID 40221850)
- [diethyl phthalate co-treated with Diethylhexyl Phthalate co-treated with diisononyl phthalate co-treated with the compound co-treated with diisobutyl phthalate co-treated with butylbenzyl phthalate] results in increased macrophage chemotaxis, in Uterus, Macrophages (PMID 40323316)
- the compound results in increased male germ cell proliferation, in Testis, Leydig Cells (PMID 34280466)
- AKT activator SC79 inhibits the reaction [the compound affects male gonad development], in Testis (PMID 30952838)
- the compound affects male gonad development, in Testis (PMID 30952838)
- the compound results in increased male gonad development, in Testis (PMID 34280466)
- [Diethylhexyl Phthalate co-treated with the compound co-treated with butylbenzyl phthalate co-treated with 4-nonylphenol co-treated with 4-tert-octylphenol] affects male gonad development, in Testis (PMID 28611354)
- [Diethylhexyl Phthalate co-treated with the compound co-treated with butylbenzyl phthalate co-treated with 4-nonylphenol co-treated with 4-tert-octylphenol] affects male gonad development, in Seminiferous Epithelium (PMID 28611354)
- [Diethylhexyl Phthalate co-treated with the compound co-treated with diethyl phthalate co-treated with diisobutyl phthalate co-treated with butylbenzyl phthalate co-treated with diisononyl phthalate] affects male gonad development, in Testis (PMID 30802670)
- MK 2206 inhibits the reaction [AKT activator SC79 inhibits the reaction [the compound affects male gonad development]], in Testis (PMID 30952838)
- the compound results in increased malonyl-CoA biosynthetic process, in Blood, Plasma, Liver (PMID 33167028)
- [the compound co-treated with Ovalbumin] results in increased mast cell migration, in Skin (PMID 30551395)
- the compound results in decreased meiotic nuclear division, in Germ Cells (PMID 21868749)
- TRP53 protein affects the reaction [the compound results in decreased meiotic nuclear division], in Germ Cells (PMID 21868749)
- [alpha-Tocopherol co-treated with Nimodipine] inhibits the reaction [the compound affects memory] (PMID 30776390)
- the compound affects memory (PMID 30776390)
- the compound results in decreased mitochondrial DNA replication, in Spermatocytes, Cell Line, Transformed, Mitochondria (PMID 30910607)
- Melatonin inhibits the reaction [the compound results in decreased mitochondrial DNA replication], in Spermatocytes, Cell Line, Transformed, Mitochondria (PMID 30910607)
- NFE2L2 protein affects the reaction [the compound results in decreased mitochondrial DNA replication], in Spermatocytes, Cell Line, Transformed, Mitochondria (PMID 30910607)
- Curcumin inhibits the reaction [the compound results in decreased mitochondrion], in Spleen, Mitochondria (PMID 31712109)
- the compound results in decreased mitochondrion, in Spleen, Mitochondria (PMID 31712109)
- 7-methyl-5-(1-((3-(trifluoromethyl)phenyl)acetyl)-2,3-dihydro-1H-indol-5-yl)-7H-pyrrolo(2,3-d)pyrimidin-4-amine promotes the reaction [the compound results in decreased mitochondrion organization], in Spermatocytes, Cell Line, Transformed, Mitochondria (PMID 30910607)
- alpha-Tocopherol inhibits the reaction [the compound results in decreased mitochondrion organization], in Spleen, Mitochondria (PMID 31712109)
- Curcumin inhibits the reaction [the compound results in decreased mitochondrion organization], in Spleen, Mitochondria (PMID 31712109)
- the compound results in decreased mitochondrion organization, in Spermatocytes, Cell Line, Transformed, Mitochondria (PMID 30910607)
- the compound results in decreased mitochondrion organization, in Spleen, Mitochondria (PMID 31712109)
- NFE2L2 protein affects the reaction [the compound results in decreased mitochondrion organization], in Spermatocytes, Cell Line, Transformed, Mitochondria (PMID 30910607)
- [the compound co-treated with Nanotubes, Carbon] results in increased monocyte proliferation, in Blood (PMID 38285958)
- the compound results in increased myeloid dendritic cell activation involved in immune response, in Skin, Dendritic Cells (PMID 30503584)
- [bisphenol A co-treated with Diethylhexyl Phthalate co-treated with the compound co-treated with butylbenzyl phthalate co-treated with diethyl phthalate co-treated with di-n-octyl phthalate co-treated with diisodecyl phthalate co-treated with diisononyl phthalate] results in increased negative regulation of cell population proliferation, in Liver, Hepatocytes (PMID 35739755)
- [the compound co-treated with Diethylhexyl Phthalate] results in increased negative regulation of cell population proliferation, in Pancreas, Insulin-Secreting Cells, Cell Line, Tumor (PMID 33091774)
- the compound results in increased negative regulation of dendritic spine development, in Brain, Hippocampus, Dentate Gyrus (PMID 35278568)
- the compound results in increased negative regulation of estradiol secretion, in Testis (PMID 29029336)
- [Diethylhexyl Phthalate co-treated with the compound co-treated with butylbenzyl phthalate co-treated with 4-nonylphenol co-treated with 4-tert-octylphenol] results in increased negative regulation of estradiol secretion, in Testis (PMID 29029336)
- [diethyl phthalate co-treated with the compound co-treated with Diethylhexyl Phthalate co-treated with butylbenzyl phthalate co-treated with diisobutyl phthalate co-treated with diisononyl phthalate] results in increased negative regulation of estradiol secretion, in Blood, Serum (PMID 37839492)
- the compound promotes the reaction [OVAL results in increased negative regulation of glutathione biosynthetic process], in Lung (PMID 32446102)
- Melatonin inhibits the reaction [the compound promotes the reaction [OVAL results in increased negative regulation of glutathione biosynthetic process]], in Lung (PMID 32446102)
- [Nanotubes, Carbon co-treated with the compound] results in increased negative regulation of glutathione biosynthetic process, in Ovary (PMID 37505531)
- the compound promotes the reaction [[Streptozocin co-treated with Dietary Fats] results in increased negative regulation of insulin receptor signaling pathway], in Pancreas (PMID 29526571)
- the compound results in increased negative regulation of insulin secretion, in Blood (PMID 29526571)
- L 783281 inhibits the reaction [the compound results in increased negative regulation of insulin secretion], in Blood (PMID 29526571)
- the compound promotes the reaction [Diethylhexyl Phthalate results in increased negative regulation of insulin secretion involved in cellular response to glucose stimulus], in Pancreas, Insulin-Secreting Cells, Cell Line, Tumor (PMID 33091774)
- the compound results in increased negative regulation of insulin secretion involved in cellular response to glucose stimulus, in Pancreas, Insulin-Secreting Cells, Cell Line, Tumor (PMID 33091774)
- the compound results in increased negative regulation of low-density lipoprotein particle clearance, in Blood, Plasma, Liver (PMID 33167028)
- the compound results in increased negative regulation of ovarian follicle development, in Ovary, Ovarian Follicle (PMID 36993736)
- [Nanotubes, Carbon co-treated with the compound] results in increased negative regulation of ovarian follicle development, in Ovary, Ovarian Follicle (PMID 37505531)
- the compound promotes the reaction [[Streptozocin co-treated with Dietary Fats] results in increased negative regulation of phosphatidylinositol 3-kinase signaling], in Pancreas (PMID 29526571)
- the compound results in increased negative regulation of testosterone biosynthetic process, in Testis (PMID 29029336)
- [dimethyl phthalate co-treated with diethyl phthalate co-treated with the compound co-treated with butylbenzyl phthalate co-treated with Diethylhexyl Phthalate] results in increased negative regulation of testosterone biosynthetic process, in Leydig Cells, Tumor Cells, Cultured (PMID 35739735)
- the compound results in increased negative regulation of testosterone secretion, in Testis (PMID 29029336)
- [diethyl phthalate co-treated with the compound co-treated with Diethylhexyl Phthalate co-treated with butylbenzyl phthalate co-treated with diisobutyl phthalate co-treated with diisononyl phthalate] results in increased negative regulation of testosterone secretion, in Blood, Serum (PMID 37839492)
- [diethyl phthalate co-treated with the compound co-treated with diisobutyl phthalate co-treated with Diethylhexyl Phthalate co-treated with butylbenzyl phthalate co-treated with diisononyl phthalate] results in increased negative regulation of testosterone secretion, in Blood, Serum (PMID 39947446)
- [the compound co-treated with Nanotubes, Carbon] results in decreased neutrophil homeostasis, in Blood (PMID 38285958)
- [diethyl phthalate co-treated with Diethylhexyl Phthalate co-treated with the compound co-treated with diisononyl phthalate co-treated with diisobutyl phthalate co-treated with butylbenzyl phthalate] results in decreased oocyte development, in Ovarian Follicle (PMID 28013214)
- [Nanotubes, Carbon co-treated with the compound] results in increased ovarian follicle atresia, in Ovary, Ovarian Follicle (PMID 37505531)
- 3-methyladenine inhibits the reaction [the compound affects ovarian follicle development], in Ovarian Follicle (PMID 37277016)
- the compound affects ovarian follicle development, in Ovarian Follicle (PMID 37277016)
- the compound results in decreased ovarian follicle development, in Ovarian Follicle (PMID 37439711)
- [Diethylhexyl Phthalate co-treated with diethyl phthalate co-treated with the compound co-treated with butylbenzyl phthalate co-treated with diisononyl phthalate co-treated with diisobutyl phthalate] affects ovarian follicle development, in Ovarian Follicle (PMID 34597818)
- Melatonin inhibits the reaction [the compound affects ovarian follicle development], in Ovarian Follicle (PMID 37277016)
- NOTCH2 protein inhibits the reaction [the compound affects ovarian follicle development], in Ovarian Follicle (PMID 37277016)
- [diethyl phthalate co-treated with Diethylhexyl Phthalate co-treated with the compound co-treated with diisononyl phthalate co-treated with diisobutyl phthalate co-treated with butylbenzyl phthalate] inhibits the reaction [CGA protein results in increased ovulation], in Ovarian Follicle (PMID 33316053)
- [Diethylhexyl Phthalate co-treated with diisononyl phthalate co-treated with diisobutyl phthalate co-treated with the compound co-treated with diethyl phthalate co-treated with butylbenzyl phthalate] results in increased peptidyl-tyrosine phosphorylation, in Epididymis, Spermatozoa (PMID 33711355)
- the compound results in decreased phagocytosis, in Sertoli Cells, Cell Line (PMID 30350139)
- 3-methyladenine promotes the reaction [the compound results in increased positive regulation of apoptotic process], in Spermatocytes, Cell Line (PMID 26804720)
- 4-phenylbutyric acid promotes the reaction [the compound results in increased positive regulation of apoptotic process], in Spermatocytes, Cell Line (PMID 26804720)
- [bisphenol A co-treated with Diethylhexyl Phthalate co-treated with the compound co-treated with butylbenzyl phthalate co-treated with diethyl phthalate co-treated with di-n-octyl phthalate co-treated with diisodecyl phthalate co-treated with diisononyl phthalate] results in increased positive regulation of apoptotic process, in Liver (PMID 35739755)
- [bisphenol A co-treated with Diethylhexyl Phthalate co-treated with diethyl phthalate co-treated with diisononyl phthalate co-treated with di-n-octyl phthalate co-treated with the compound co-treated with butylbenzyl phthalate co-treated with diisodecyl phthalate] results in increased positive regulation of apoptotic process, in Testis (PMID 37364641)
- DDIT3 protein promotes the reaction [the compound results in increased positive regulation of apoptotic process], in Spermatocytes, Cell Line (PMID 26804720)
- the compound promotes the reaction [Diethylhexyl Phthalate results in increased positive regulation of apoptotic process], in Pancreas, Insulin-Secreting Cells, Cell Line, Tumor (PMID 33091774)
- the compound results in increased positive regulation of apoptotic process, in Spermatocytes, Cell Line (PMID 26804720)
- the compound results in increased positive regulation of apoptotic process, in Pancreas, Insulin-Secreting Cells, Cell Line, Tumor (PMID 33091774)
- [the compound results in increased response to endoplasmic reticulum stress] which results in decreased positive regulation of apoptotic process, in Spermatocytes, Cell Line (PMID 26804720)
- Diethylhexyl Phthalate promotes the reaction [the compound results in increased positive regulation of apoptotic process], in Pancreas, Insulin-Secreting Cells, Cell Line, Tumor (PMID 33091774)
- [diethyl phthalate co-treated with Diethylhexyl Phthalate co-treated with diisononyl phthalate co-treated with the compound co-treated with diisobutyl phthalate co-treated with butylbenzyl phthalate] results in increased positive regulation of apoptotic process, in Ovary (PMID 33511402)
- the compound results in increased positive regulation of astrocyte activation, in Brain, Hippocampus, Astrocytes (PMID 35278568)
- 4-phenylbutyric acid inhibits the reaction [the compound results in increased positive regulation of autophagy], in Spermatocytes, Cell Line (PMID 26804720)
- [the compound results in increased response to endoplasmic reticulum stress] which results in increased positive regulation of autophagy, in Spermatocytes, Cell Line (PMID 26804720)
- [the compound co-treated with Ovalbumin] results in increased positive regulation of calcium ion import, in Lung, Neurons (PMID 38157815)
- olcegepant inhibits the reaction [[the compound co-treated with Ovalbumin] results in increased positive regulation of calcium ion import], in Lung, Neurons (PMID 38157815)
- the compound results in increased positive regulation of cholesterol biosynthetic process, in Blood, Plasma, Liver (PMID 33167028)
- [bisphenol A co-treated with Diethylhexyl Phthalate co-treated with the compound co-treated with butylbenzyl phthalate co-treated with diethyl phthalate co-treated with di-n-octyl phthalate co-treated with diisodecyl phthalate co-treated with diisononyl phthalate] results in increased positive regulation of connective tissue replacement involved in inflammatory response wound healing, in Liver (PMID 35739755)
- [diethyl phthalate co-treated with Diethylhexyl Phthalate co-treated with diisononyl phthalate co-treated with the compound co-treated with diisobutyl phthalate co-treated with butylbenzyl phthalate] results in increased positive regulation of cytokine production involved in inflammatory response, in Uterus (PMID 40323316)
- the compound results in increased positive regulation of cytosolic calcium ion concentration, in Spermatocytes, Cell Line (PMID 26804720)
- the compound results in increased positive regulation of dendritic cell antigen processing and presentation, in Skin, Dendritic Cells (PMID 30503584)
- [the compound results in increased positive regulation of dendritic cell antigen processing and presentation] which results in increased uptake of Fluorescein-5-isothiocyanate, in Skin, Dendritic Cells (PMID 30503584)
- [the compound co-treated with Ovalbumin] results in increased positive regulation of eosinophil extravasation, in Lung (PMID 38157815)
- the compound promotes the reaction [OVAL results in increased positive regulation of eosinophil extravasation], in Lung (PMID 32446102)
- Melatonin inhibits the reaction [the compound promotes the reaction [OVAL results in increased positive regulation of eosinophil extravasation]], in Lung (PMID 32446102)
- olcegepant inhibits the reaction [[the compound co-treated with Ovalbumin] results in increased positive regulation of eosinophil extravasation], in Lung (PMID 38157815)
- [diethyl phthalate co-treated with Diethylhexyl Phthalate co-treated with diisononyl phthalate co-treated with the compound co-treated with diisobutyl phthalate co-treated with butylbenzyl phthalate] results in increased positive regulation of epithelial cell proliferation, in Endometrium, Epithelial Cells (PMID 40323316)
- [bisphenol A co-treated with Diethylhexyl Phthalate co-treated with diethyl phthalate co-treated with diisononyl phthalate co-treated with di-n-octyl phthalate co-treated with the compound co-treated with butylbenzyl phthalate co-treated with diisodecyl phthalate] results in increased positive regulation of estradiol secretion, in Blood, Serum (PMID 37364641)

Compound: Dibutyl Phthalate (MeSH D003993)
